PTPRB (protein tyrosine phosphatase receptor type B)
Homo sapiens, DEPOD

Protein substrates and sites (4):
- KDR (kinase insert domain receptor): Tyr-1175 QDGKDyIVLPI (in vivo); PMID 19136612
- EGFR (epidermal growth factor receptor): Tyr-1197 AENAEyLRVAP (in vitro); PMID 28065597
- MET (MET proto-oncogene, receptor tyrosine kinase): Tyr-1356 HVNATyVNVKC (in vitro and in vivo); PMID 21454675
- TEK (TEK receptor tyrosine kinase): (in vitro and in vivo); PMID 10557082, 19116766, 19451274
